Drug: Captopril (JP19/USP/INN)
KEGG drug D00251
Also called: Apopril (TN); Capoten (TN)

## Properties
  Formula: C9H15NO3S
  Exact mass: 217.0773
  Mol weight: 217.29

## Efficacy
  Antihypertensive, Angiotensin-converting enzyme inhibitor

## Diseases
  Hypertension
  Diabetic Nephropathy

## Targets
  ACE (CD143)

## Pathways of the targets
  Renin-angiotensin system (hsa04614)

## Class
  Cardiovascular agent
  DG01925  Renin-angiotensin system inhibitor
  DG01501  Angiotensin-converting enzyme inhibitor
  DG03231  Antihypertensive
  DG01501  Angiotensin-converting enzyme inhibitor

## Products
  CAPTOPRIL (AMICI PHARMACEUTICALS LLC), CAPTOPRIL (AiPing Pharmaceutical), CAPTOPRIL (Ajanta Pharma USA), CAPTOPRIL (American Health Packaging), CAPTOPRIL (AvKARE), CAPTOPRIL (Bryant Ranch Prepack), CAPTOPRIL (Bryant Ranch Prepack), CAPTOPRIL (Bryant Ranch Prepack), CAPTOPRIL (Camber Pharmaceuticals), CAPTOPRIL (Golden State Medical Supply), CAPTOPRIL (Hikma Pharmaceuticals USA), CAPTOPRIL (Major Pharmaceuticals), CAPTOPRIL (Method Pharmaceuticals LLC), CAPTOPRIL (PD-Rx Pharmaceuticals), CAPTOPRIL (Solco Healthcare US)

## Classification
  Anatomical Therapeutic Chemical (ATC) classification > C CARDIOVASCULAR SYSTEM > C09 AGENTS ACTING ON THE RENIN-ANGIOTENSIN SYSTEM > C09A ACE INHIBITORS, PLAIN > C09AA ACE inhibitors, plain > C09AA01 Captopril
  USP drug classification > Cardiovascular Agents > Angiotensin-converting Enzyme (ACE) Inhibitors > Captopril
  USP drug classification > Kidney Agents > Angiotensin-converting Enzyme (ACE) Inhibitors > Captopril
  Therapeutic category of drugs in Japan > 2  Agents affecting individual organs > 21  Cardiovascular agents > 214  Antihypertensives > 2144  Angiotensin converting enzyme inhibitors
  Drug groups > Cardiovascular agent > DG01925  Renin-angiotensin system inhibitor > DG01501  Angiotensin-converting enzyme inhibitor
  Drug groups > Cardiovascular agent > DG03231  Antihypertensive > DG01501  Angiotensin-converting enzyme inhibitor
  Drug classes > Cardiovascular agent > DG01501  Angiotensin-converting enzyme inhibitor
  Drug classes > Cardiovascular agent > DG03231  Antihypertensive
  Target-based classification of drugs > Peptidases and inhibitors > Metallo peptidases > Family M2 > ACE (CD143)
  Drugs listed in the Japanese Pharmacopoeia > Chemicals
  Prodrugs [br08324.html]

## Comment
  Same as: C06867
  Therapeutic category: 2144
  ATC code: C09AA01
  Product: D00251<JP/US>
  Product (mixture): D10276<US>

## Cross-references
  CAS: 62571-86-2
  PubChem: 7847317
  ChEBI: 3380
  PDB-CCD: X8Z[PDBj]
  LigandBox: D00251
  J-GLOBAL: J3.203D
